A KEGG ortholog group

Functional classification:
  KEGG Orthology (KO) > Brite Hierarchies > Protein families: genetic information processing > Membrane trafficking
  Membrane trafficking > Endosome - Golgi transport > Others > Others

Name of this ortholog: short coiled-coil protein
KEGG ortholog K20316
Symbol: SCOC

Genes in model organisms:
  Homo sapiens (human): SCOC
  Mus musculus (house mouse): Scoc
  Drosophila melanogaster (fruit fly): CG5934
  Caenorhabditis elegans (nematode): unc-69
  Rattus norvegicus (rat): Scoc
  Danio rerio (zebrafish): scoca, scocb

References:
  McKnight NC et al. Genome-wide siRNA screen reveals amino acid starvation-induced autophagy requires SCOC and WAC. EMBO J 31:1931-46 (2012) doi:10.1038/emboj.2012.36
  Van Valkenburgh H et al. ADP-ribosylation factors (ARFs) and ARF-like 1 (ARL1) have both specific and shared effectors: characterizing ARL1-binding proteins. J Biol Chem 276:22826-37 (2001) doi:10.1074/jbc.M102359200
